D-xylose 1-dehydrogenase (NADP+, D-xylono-1,5-lactone-forming)
KEGG ortholog K28750
Symbol: XYD1
EC: 1.1.1.179

Reactions catalysed
* D-Xylose + NADP+ <=> D-Xylonolactone + NADPH + H+ (R01430)

Pathways
* Pentose and glucuronate interconversions (map00040)
* Metabolic pathways (map01100)

Functional classification
* Enzymes > 1. Oxidoreductases > 1.1  Acting on the CH-OH group of donors > 1.1.1  With NAD+ or NADP+ as acceptor > 1.1.1.179  D-xylose 1-dehydrogenase (NADP+, D-xylono-1,5-lactone-forming)

Genes in model organisms
* Schizosaccharomyces pombe (fission yeast): dhd1

Cross-references
* COG: COG0673
* GO: 0047837

References
* Berghall S et al. Identification in the mould Hypocrea jecorina of a gene encoding an NADP(+): d-xylose dehydrogenase. FEMS Microbiol Lett 277:249-53 (2007) doi:10.1111/j.1574-6968.2007.00969.x
